Automatic matches of the figure's words to Homo sapiens gene names (unchecked): EPO, TPO, IL19, LIF, OSM, JAK3, JAK2, TYK2

Caption: The binding of cytokines to their receptors activates specific JAKs that are bound to the intracellular domain of the receptors. Consequently, the transcription factor STAT is phosphorylated, and phosphorylated STAT moves into the nucleus to regulate gene expression. Tofacitinib acts on all JAKs, filgotinib acts specifically on JAK1, and upadacitinib acts on JAK1 and partially on JAK2.Abbreviations: EPO, erythropoietin; G-CSF, granulocyte colony stimulating factor; GM-CSF, granulocyte macrophage colony stimulating factor; IFN, interferon; IL, interleukin; JAK, janus kinase; LIF, leukaemia inhibitory factor; OSM, oncostatin M; TYK, tyrosine kinase
Paper: Unraveling the complexity of ulcerative colitis: insights into cytokine dysregulation and targeted therapies. Yuta Shimomori, et al. EXCLI J. 2025;24(NA). PMC12235269, F3
Pathway figure: Fig. 3. JAK-STAT signalling pathway and JAK inhibitors in ulcerative colitis
